MNXR187899: reaction in the MetaNetX namespace

Reaction: 2-ethyl-4-amidopyridine (MNXM818461) + NAD(+) (MNXM8) = ETH-NAD-imine adduct (MNXM818462) + H2O (WATER)
Mass and charge balanced.
Compounds:
- 2-ethyl-4-amidopyridine (MNXM818461; metacycM:CPD-19991), C8H10N2O, charge 0, SMILES CCC1=CC(C(N)=O)=CC=N1
- NAD(+) (MNXM8; chebi:57540), C21H26N7O14P2, charge -1, SMILES NC(=O)C1=CC=C[N+]([C@@H]2O[C@H](COP(=O)([O-])OP(=O)([O-])OC[C@H]3O[C@@H](N4C=NC5=C4N=CN=C5N)[C@H](O)[C@@H]3O)[C@@H](O)[C@H]2O)=C1
- ETH-NAD-imine adduct (MNXM818462; metacycM:CPD-19992), C29H34N9O14P2, charge -1, SMILES CCC1=CC(C(=N)C2=C(C(N)=O)C=[N+]([C@@H]3O[C@H](COP(=O)([O-])OP(=O)([O-])OC[C@H]4O[C@@H](N5C=NC6=C5N=CN=C6N)[C@H](O)[C@@H]4O)[C@@H](O)[C@H]3O)C=C2)=CC=N1
- H2O (WATER; mnx:WATER), H2O, charge 0, SMILES [H]O[H]

The same reaction in each source database:
- MetaCyc RXN-18714: 2-ethyl-4-amidopyridine + NAD+ => ETH-NAD-imine adduct + H2O
- ModelSEED rxn48273: NAD + 2-ethyl-4-amidopyridine = H2O + ETH-NAD-imine adduct
